Pathway: pyruvate fermentation to lactate
Organism: Patagonotothen tessellata (Black southern cod) (Notothenia tessellata)

Class: Fermentation

Sub-pathway: (S)-lactate from pyruvate
Step 1 of 1: L-lactate dehydrogenase A chain, gene ldha, UniProt O93546, EC 1.1.1.27
  (S)-lactate + NAD(+) <=> pyruvate + NADH + H(+) [RHEA:23444]
  Location: Cytoplasm
  Function: Interconverts simultaneously and stereospecifically pyruvate and lactate with concomitant interconversion of NADH and NAD(+).
  Evidence for the pathway: by similarity
